Cyclohexane
Rattus norvegicus, Comparative Toxicogenomics Database, MeSH C506365

Cyclohexane results in decreased expression of mRNA:
- Crh, Trh (PMID 37944760)

Cyclohexane results in decreased expression of protein:
- Trh, Tshb (PMID 37944760)

Cyclohexane affects the expression of protein:
- Crh (PMID 37944760)
